# Mll0059 regulon

Organism: Rhizobium etli CFN 42
Source: RegPrecise 3
Regulator type: Transcription factor
Size: 3 genes in 3 operons
Method: comparative genomics reconstruction; positions are relative to the first gene's start codon

Regulated operons:
- phzF. Site: CATTGTCA-(3)-CGACAAGA at -80 (score 6). Genes: phzF (RHE_CH03501): Phenazine biosynthesis protein PhzF like.
- Mll0059. Sites: CAGAGTCA-(3)-TGACAATA at -34 (score 6); AATTGTCA-(3)-TGACAAAT at -10 (score 9.2). Genes: Mll0059 (RHE_CH02284): Transcriptional regulator, GntR family domain / Aspartate aminotransferase (EC 2.6.1.1).
- PF06568. Sites: ATTTGTCA-(3)-TGACAATT at -90 (score 9.2); TATTGTCA-(3)-TGACTCTG at -66 (score 6). Genes: PF06568 (RHE_CH02283): Domain of unknown function (DUF1127).

Regulator family: GntR/MocR
Regulator locus tag: RHE_CH02284
Regulog: Mll0059 - Rhizobiales
